Organism: Homo sapiens

Regulation collected from pathway and interaction resources:
- AURKA (Aurora kinase A) activates [this gene product] [PhosphoSite, SIGNOR, iPTMnet; PMID 26389808, 27965388, 28069801, 28514661, 29581234, 30111836]
- IRAK1 (Interleukin-1 receptor-associated kinase 1) acts on [this gene product] [HPRD, Macrophage, PhosphoPoint; PMID 12566447, 14751757, 16023795]
- ALPK1 (Alpha-protein kinase 1) activates [this gene product] [PhosphoSite, SIGNOR; PMID 30111836, 30308148]
- AKT1 (RAC-alpha serine/threonine-protein kinase) activates [this gene product] [PhosphoSite, SIGNOR, iPTMnet; PMID 27965388]
- TIFAB (TRAF-interacting protein with FHA domain-containing protein B) inhibits [this gene product] [HPRD, IntAct, Wang; PMID 15047173]
- AR (Androgen receptor) regulates transcription of [this gene product] [HTRIdb; PMID 20610535]
- FOXP3 (Forkhead box protein P3) regulates transcription of [this gene product] [HTRIdb; PMID 20554955]
- Phosphorylation at Thr9 by AURKA [PhosphoSite, SIGNOR; PMID 28069801]; AKT1 [PhosphoSite, SIGNOR; PMID 27965388]; ALPK1 [PhosphoSite, SIGNOR; PMID 30111836]
- Binding partners, no direction known: AP1M1 [HPRD, HuRI, IntAct, SPIKE; PMID 16189514, 25416956, 32296183]; DVL2 [HPRD, IntAct, SPIKE; PMID 16189514, 27107012]; LNX1 [HPRD, SPIKE; PMID 16189514]; NFATC1 [KEGG]; NIF3L1 [HPRD, SPIKE; PMID 16189514]; NUDT18 [HPRD, SPIKE; PMID 16189514]; NXF1 [HuRI, IntAct; PMID 25416956, 32296183]; RIPPLY3 [HINT, HuRI, IntAct; PMID 33961781, 32296183]; ROR1 [KEGG]; ROR2 [KEGG]; RORA [KEGG]; RORC [KEGG]; RPL9P7 [HuRI, IntAct; PMID 25416956, 32296183]; SDCBP [HuRI, IntAct; PMID 25416956, 27107012, 32296183]; SDCBP2 [HPRD, IntAct, SPIKE; PMID 16189514, 25416956, 27107012]; STAT3 [KEGG]; [this gene product] [HINT, HPRD, InnateDB; PMID 12566447, 26389808, 26068852]; TRAF2 [CancerCellMap, DOMINO, HINT, HPRD, HuRI, IntAct, Lit-BM-17, NetPath, SPIKE; PMID 11798190, 16189514, 25416956, 32296183]; TRAF6 [BioGRID, ELM, HINT, HPRD, InnateDB, IntAct, Macrophage, SPIKE; PMID 36965415, 30378729, 12566447, 26068852, 27107012, 14751757, 16023795, 10920205]

Intercellular roles and location: intracellular
NetPath pathways: Tumor necrosis factor (TNF) alpha

Target: TIFA
Identifier: Q96CG3
Protein name: TRAF-interacting protein with FHA domain-containing protein A